Type: protein
Organism: Homo sapiens

Curated causal relations that act on it:
1. ACVR1B (Activin receptor type-1B) up-regulates the activity of [this protein] by phosphorylation at Thr88 (PKTYVDLtNEETTDS), Thr92 (VDLTNEEtTDSTTSK).
  Evidence (PMID 18039968; Homo sapiens, HEK-293 cell): ALK4 phosphorylated TTRAP in vitro (Fig. 6A). The band migrating at the position of TTRAP was excised and analyzed by LC-MS/MS. One TTRAP peptide was phosphorylated either on T88 and T92, or on T92 only (Fig. 6B).
  Evidence (PMID 18039968; Homo sapiens, HEK-293 cell): ALK4 phosphorylated TTRAP in vitro (Fig. 6A). The band migrating at the position of TTRAP was excised and analyzed by LC-MS/MS. One TTRAP peptide was phosphorylated either on T88 and T92, or on T92 only (Fig. 6B).We tested in vivo phosphorylation of Strep-TTRAP by co-expression with mouse Alk4 in HEK293T cells, and affinity-purified TTRAP. In this preparation TTRAP-specific peptides were reproducibly found in both the singly (T92) and doubly phosphorylated form (T88/T92). mutant TTRAPT88A,T92A is not able to rescue the TtrapMO phenotype, suggesting that phosphorylation of Ttrap on Thr88 and Thr92 is essential for Ttrap function.
2. MAPK6 (Mitogen-activated protein kinase 6) up-regulates the activity of [this protein] by phosphorylation at Ser60 (EMERALNsYFEPPVE).
  Evidence (PMID 26701725; in vitro): In the current study, we have found that ERK3, an atypical MAPK, phosphorylates [this protein] at S60 and regulates [this protein]'s phosphodiesterase activity, thereby cooperatively protecting lung cancer cells against Top2 inhibitors-induced DNA damage and growth inhibition.
  Evidence (PMID 26701725; Homo sapiens): ERK3 phosphorylates [this protein] and promotes its phosphodiesterase activity, thereby upregualting [this protein]-mediated DNA damage response and desensitizing lung cancer cells to Top2 inhibitor-induced growth inhibition. In the current study, we have found that ERK3, an atypical MAPK, phosphorylates [this protein] at S60 and regulates [this protein] 's phosphodiesterase activity, thereby cooperatively protecting lung cancer cells against Top2 inhibitors induced DNA damage and growth inhibition.
3. TRAF6 (TNF receptor-associated factor 6) up-regulates the activity of [this protein] by ubiquitination.
  Evidence (PMID 21980489; Homo sapiens): TTRAP is ubiquitylated by TRAF6 and promotes TRAF6 dependent ubiquitylation of TAK1. In addition, we noted that the presence of TRAF6 strengthened the interaction between TTRAP and the TGF-β receptor complex (see also later).

Regulated entity: TDP2
Identifier: O95551
Protein name: Tyrosyl-DNA phosphodiesterase 2